Pathway figure: Overcoming Mycobacterium tuberculosis through small molecule inhibitors to break down cell wall synthesis
Paper: Overcoming Mycobacterium tuberculosis through small molecule inhibitors to break down cell wall synthesis. Wenbin Kuang, et al. Acta Pharm Sin B. 2022 Aug;12(8):3201-3214. PMC9366312, F7

Caption: DTDP-l-rhamnose pathway.
